Phosphorylase kinase, muscle variant
Organism: Homo sapiens
Complex Portal accession: CPX-2640
Also called: PhK complex
Assembly: Heterohexadecamer

Serine/threonine-specific protein kinase which phosphorylates glycogen phosphorylase and transforms it from the inactive b form to the active a form to initiate glycogenolysis, the breaking down of glycogen into glucose.

Properties: The PHKB homotetramer is a dimer of dimers, with each beta-subunit interacting with two other molecules. Ca2+-free calmodulin binds to the PHKG1-subunit in a compact conformation. Upon sensing Ca2+, calmodulin undergoes a conformational change and facilitates detachment and de-inhibition of the N-terminal kinase domain of PHKG1.

Gene Ontology: phosphorylase kinase complex (GO:0005964); phosphorylase kinase activity (GO:0004689); glycogen catabolic process (GO:0005980)

Components:
PHKA1 (Phosphorylase b kinase regulatory subunit alpha, skeletal muscle isoform, UniProt P46020), 4 copies
PHKG1 (Phosphorylase b kinase gamma catalytic chain, skeletal muscle/heart isoform, UniProt Q16816), 4 copies
PHKB (Phosphorylase b kinase regulatory subunit beta, UniProt Q93100), 4 copies
one of CALM1 (Calmodulin-1, UniProt P0DP23), CALM2 (Calmodulin-2, UniProt P0DP24), CALM3 (Calmodulin-3, UniProt P0DP25), 4 copies

Disease: Glycogen storage disease IXd: A benign form of phosphorylase kinase deficiency caused by variants in PHKA1, characterized by exercise intolerance, myalgia, muscle cramps, myoglobinuria, and progressive muscle weakness. [MONDO:0010362]
EC: 2.7.11.19
Rhea reactions: RHEA:17989, RHEA:46608
Reactome: R-HSA-71520
PDB structures: 8JFK, 8XYB, 8JFL, 8XY7
EMDB maps: EMD-36212, EMD-36214, EMD-36215, EMD-36213, EMD-36216
Evidence: physical interaction evidence used in manual assertion (ECO:0000353); wwpdb:8XYA
References: PMID 38548794